3-dehydro-bile acid Delta(4,6)-reductase
Rhea reaction RHEA:31735

Enzyme classification: EC 1.3.1.114, 3-dehydro-bile acid Delta(4,6)-reductase
Equation: 3-oxocholan-24-oyl-CoA + NAD(+) = 3-oxochol-4-en-24-oyl-CoA + NADH + H(+)
Left side:
- 3-oxocholan-24-oyl-CoA [3-oxocholan-24-oyl-CoA(4−)]: CHEBI:136703; formula C45H68N7O18P3S, charge -4; SMILES C[C@H](CCC(=O)SCCNC(=O)CCNC(=O)[C@H](O)C(C)(C)COP(=O)([O-])OP(=O)([O-])OC[C@H]1O[C@@H](n2cnc3c(N)ncnc32)[C@H](O)[C@@H]1OP(=O)([O-])[O-])[C@H]1CC[C@H]2[C@@H]3CC[C@@H]4CC(=O)CC[C@]4(C)[C@H]3CC[C@]12C
- NAD(+) [NAD(1−)]: CHEBI:57540; formula C21H26N7O14P2, charge -1; SMILES NC(=O)c1ccc[n+]([C@@H]2O[C@H](COP(=O)([O-])OP(=O)([O-])OC[C@H]3O[C@@H](n4cnc5c(N)ncnc54)[C@H](O)[C@@H]3O)[C@@H](O)[C@H]2O)c1
Right side:
- 3-oxochol-4-en-24-oyl-CoA [3-oxochol-4-en-24-oyl-CoA(4−)]: CHEBI:86412; formula C45H66N7O18P3S, charge -4; SMILES C[C@H](CCC(=O)SCCNC(=O)CCNC(=O)[C@H](O)C(C)(C)COP(=O)([O-])OP(=O)([O-])OC[C@H]1O[C@@H](n2cnc3c(N)ncnc32)[C@H](O)[C@@H]1OP(=O)([O-])[O-])[C@H]1CC[C@H]2[C@@H]3CCC4=CC(=O)CC[C@]4(C)[C@H]3CC[C@]12C
- NADH [NADH(2−)]: CHEBI:57945; formula C21H27N7O14P2, charge -2; SMILES NC(=O)C1=CN([C@@H]2O[C@H](COP(=O)([O-])OP(=O)([O-])OC[C@H]3O[C@@H](n4cnc5c(N)ncnc54)[C@H](O)[C@@H]3O)[C@@H](O)[C@H]2O)C=CC1
- H(+) [hydron]: CHEBI:15378; formula H, charge 1; SMILES [H+]
Reaction SMILES (left to right): [H][C@]12CC[C@@]3([H])[C@]4([H])CC[C@]([H])([C@]([H])(C)CCC(=O)SCCNC(=O)CCNC(=O)[C@H](O)C(C)(C)COP(=O)([O-])OP(=O)([O-])OC[C@H]5O[C@@H](N6C=NC7=C6N=CN=C7N)[C@H](O)[C@@H]5OP(=O)([O-])[O-])[C@@]4(C)CC[C@]3([H])[C@@]1(C)CCC(=O)C2.NC(=O)C1=CC=C[N+]([C@@H]2O[C@H](COP(=O)([O-])OP(=O)([O-])OC[C@H]3O[C@@H](N4C=NC5=C4N=CN=C5N)[C@H](O)[C@@H]3O)[C@@H](O)[C@H]2O)=C1>>[H][C@@]12CCC3=CC(=O)CC[C@]3(C)[C@@]1([H])CC[C@@]1(C)[C@@]2([H])CC[C@]1([H])[C@]([H])(C)CCC(=O)SCCNC(=O)CCNC(=O)[C@H](O)C(C)(C)COP(=O)([O-])OP(=O)([O-])OC[C@H]1O[C@@H](N2C=NC3=C2N=CN=C3N)[C@H](O)[C@@H]1OP(=O)([O-])[O-].NC(=O)C1=CN([C@@H]2O[C@H](COP(=O)([O-])OP(=O)([O-])OC[C@H]3O[C@@H](N4C=NC5=C4N=CN=C5N)[C@H](O)[C@@H]3O)[C@@H](O)[C@H]2O)C=CC1.[H+]
Status: approved, chemically balanced.
Cross-references: MetaCyc RXN-17403; KEGG R12105

Enzymes curated in Swiss-Prot (1 proteins, 1 organisms):
- Clostridium scindens (strain ATCC 35704 / DSM 5676 / VPI 13733 / 19): baiN, 3-dehydro-bile acid delta(4,6)-reductase (B0NAQ4; experimental; PMID:29217478)

Literature: PMID:29217478
